Self-Healing Collodion Baby
Organism: Homo sapiens
Source: DisGeNet, disease

Members (3):
- ALOX12B, ALOXE3, TGM1